# D-Fuconate
KEGG compound C01680

## Properties
* Formula: C6H12O6
* Exact mass: 180.0634
* Mol weight: 180.16

## Reactions
* D-Fuconate <=> 2-Dehydro-3-deoxy-D-fuconate + H2O (R03671, EC 4.2.1.67)

## Cross-references
* PubChem: 4823
* ChEBI: 16824
* NIKKAJI: J1.694.211A
